Ortholog: small nucleolar RNA SNORD21
KEGG ortholog K26293
Symbol: SNORD21, U21

## Genes in model organisms
- Homo sapiens (human): SNORD21
- Rattus norvegicus (rat): Snord21
